Caption: Astaxanthin biosynthesis pathway and constructed plasmids. (A) Simplification of the astaxanthin biosynthetic pathway reconstructed in HEK293T cells. Genes involved in this pathway are as follows: psy1 gene, phytoene synthase; crtI and crtYB genes, phytoene desaturase; lcyb gene, lycopene β-cyclase; crtZ and H.crtZ genes, β-carotene hydroxylase; crtW, bkt3, and cbkI genes, β-carotene ketolase; and DGTT1 and DGTT2 genes, diacylglycerol acyltransferases. The yellow and red background colours indicate the sub-pathways of β-carotene and astaxanthin, respectively. Dashed arrows indicate that reaction was not successfully completed. The heterologous (exogenous) genes and molecules are shown in red. (B–I) illustrate the constructed plasmids utilized in this study.
Paper: Production of Astaxanthin by Animal Cells via Introduction of an Entire Astaxanthin Biosynthetic Pathway. Yousef Mohammed, et al. Bioengineering (Basel). 2023 Sep;10(9):1073. PMC10525450, F1
Pathway figure: Production of Astaxanthin by Animal Cells via Introduction of an Entire Astaxanthin Biosynthetic Pathway
